Caption: Summary of the amyloid, tau, and inflammation hypotheses for Alzheimer’s disease. Amyloid precursor protein (APP) is a membrane protein that is proteolyticaly cleaved by multiple enzymes. The non-amyloidgenic pathway proceeds when APP is cleaved by the activity of α-secretase (α-sec) to soluble APP α (sAPPα) and APP carboxy terminal fragment α (APP-CTFα), these products are cleaved by γ-secretase (γ-sec) to produce truncated Aβ (p3) and the cytoplasmic polypeptide named AICD. The amyloidgenic pathway occurs when APP undergoes cleavage by β-secretase (β-sec) to form sAPPβ and APP-CTFβ. These proteins are cleaved by γ-sec to form AICD and amyloid-β (Aβ). In YOAD, mutations in APP, PSEN1, and PSEN2 there is an increase in the 42-residue Aβ42, relative to Aβ40, which leads to an increase in Aβ oligomers and amyloid plaque formation (). Tau binds to microtubules and is important in cytoskeletal function. In AD, tau is hyperphosphorylated resulting in cytoskeletal dysfunction. Hyperphosphorylated tau detaches from microtubules and forms paired helical filaments that aggregate and form neurofibrillary tangles (NFTs). Inflammation is hypothesized to contribute to cognitive loss in AD. Astrocytes and microglia are activated in the AD brain, releasing pro-inflammatory cytokines (e.g., tumor necrosis factor-α [TNFα], interleukin [IL]-1β, IL-6, interferon-γ [IFNγ]) and chemokines (e.g., MIP-1α and MIP-1β) resulting in neuronal death, either by directly damaging neurons or by failing in their normal function to clear aggregates from the brain (). There are multiple underlying molecular pathways leading to AD; intersecting pathways between amyloid, tau, inflammation, and other processes contribute to a complex mechanism that drives neurodegeneration.
Paper: If Human Brain Organoids Are the Answer to Understanding Dementia, What Are the Questions?. Lezanne Ooi, et al. Neuroscientist. 2020 Oct;26(5-6):438-454. PMC7539594, Figure 4
Pathway figure: Summary of the amyloid, tau, and inflammation hypotheses for Alzheimer’s disease
